Curated chemical-gene interactions, Comparative Toxicogenomics Database
Organism: organism not stated

Effects on cell and tissue processes:
- the compound results in increased apoptotic process, in Adipocytes (PMID 12844477)
- the compound results in decreased cell differentiation, in Adipocytes (PMID 12844477)

Compound: Indinavir (MeSH D019469)
